Automatic matches of the figure's words to Homo sapiens gene names (unchecked): NFATC1, GPR35, BMAL1, TRAF6, PRMT1, AHR, RUNX2, SIRT3, MTOR, SOD2, BMP2, SMURF1, SMAD1, ATF4, SIRT1, NSD2, HGF, PTEN, NLRP3

Caption: Interaction between Trp metabolites and OP. Osteoblastogenesis: Kyn inhibited osteogenic marker expression including OCN and Runx2. The kyn-AhR axis decreased LC3B-II and autophagolysosomal production, with increased p62 levels. Kyn also induced a senescent phenotype with up-regulated p21, as well as enhanced aggregation of nuclear H3K9me3. KYNA could reduce NF-κB p65 phosphorylation by activating the Gpr35 receptor to up-regulate Runx2 expression. Melatonin suppressed OB differentiation through activation of the PI3K/AKT and BMP/Smad signaling and restrained the autophagy-targeted miR-224-5p/SIRT3/AMPK/mTOR axis. Melatonin also enhanced osteogenic differentiation and delayed bone loss via the HGF/PTEN/Wnt/β-catenin axis and inhibited the activation of the NLRP3 inflammasome mediated by the Wnt/β-catenin signaling pathway. Melatonin decreased the level of mitochondrial superoxide by activating SIRT1 and its downstream SOD2. SIRT1 could also enhance SIRT3 and suppress p66Shc expression. Melatonin promoted NSD2 expression, leading to a rebalancing of H3K36me2 and H3K27me3 modifications to enhance the expressions of Runx2 and BGLAP. Melatonin reversed oxidation level and led to elevated ALP activity, and up-regulated expression of BMP2, Runx2, and OPN. Melatonin down-regulated SMURF1 expression, consequently reducing ubiquitination and degradation of SMAD1 protein. Melatonin significantly relieved ERS by inhibiting the cascade of the PERK–eIF2α–ATF4–CHOP signaling axis. Osteoclastogenesis: KYNA could reduce NF-κB p65 phosphorylation by activating the Gpr35 receptor to inhibit NFATc1 expression. Melatonin increased BMAL1 expression to inhibit the activation of ROS and phosphorylation of MAPK-p38. It also obstructed osteoclastogenesis by inhibiting PRMT1 and ADMA expression, as well as TRAF6 and the phosphorylation of JNK. Melatonin also restrained the transcriptional activity of NF-κB by disturbing the binding of PRMT1 and NF-κB subunit p65. [All original elements used in the schematic figures are acquired from Servier Medical Art (http://smart.servier.com/).]
Paper: Aberrant Tryptophan Metabolism Manipulates Osteochondral Homeostasis. Tingwen Xiang, et al. Research (Wash D C). 2025 Jun 10;8(NA). PMC12150400, F4
Pathway figure: Interaction between Trp metabolites and OP
